1,2,4-Triazole-3-alanine
KEGG compound C11345
Also called: Triazolealanine

Properties
Formula: C5H8N4O2
Exact mass: 156.0647
Mol weight: 156.1426

Cross-references
CAS: 10109-05-4
PubChem: 13520
ChEBI: 9675
NIKKAJI: J227.038B
